Toralizumab (USAN/INN)
KEGG drug D06193

Properties
Type: Monoclonal antibody

Efficacy
Antineoplastic, Anti-CD154 antibody

Targets
TNFSF5 (CD154)

Pathways of the targets
Cytokine-cytokine receptor interaction (hsa04060)
NF-kappa B signaling pathway (hsa04064)
T cell receptor signaling pathway (hsa04660)

Classification
Target-based classification of drugs > Signaling molecules and receptors > Cytokines > Tumor necrosis factors > TNFSF5 (CD154)

Comment
Treatment of antibody-mediated disorders (immune thrombocytopenic purpura, lupus nephritis, rheumatoid arthritis), T-cell-mediated diseases (multiple sclerosis, Crohn's disease, and transplantation such as solid organ transplantation, pancreatic islet cell transplantation, and corneal transplantation), and B-cell malignancies (such as CLL/small lymphoma, follicular cell lymphoma grade I or II, marginal zone lymphoma, mantle cell lymphoma, MALT lymphoma, Waldenstrom's macroglobulinemia, monocytoid B-cell lymphoma, relapsed/refractory Hodgkin's disease)

Cross-references
CAS: 252662-47-8
PubChem: 47207851
